Causal activity model. Organism: Mus musculus.

1. activity of Lipa [mutant phenotype: PMID 22383970]
   occurs in: myeloid cell [PMID 22383970]
   is causally upstream of or within gene expression [mutant phenotype: PMID 22383970]
2. activity of Lipa [mutant phenotype: PMID 22383970]
   occurs in: myeloid cell [PMID 22383970]
   is causally upstream of or within TOR signaling [mutant phenotype: PMID 22383970]
3. activity of Lipa [mutant phenotype: PMID 22383970]
   occurs in: myeloid cell [PMID 22383970]
   is causally upstream of or within small GTPase-mediated signal transduction [mutant phenotype: PMID 22383970]
4. activity of Lipa [mutant phenotype: PMID 22383970]
   occurs in: myeloid cell [PMID 22383970]
   is causally upstream of or within cell population proliferation [mutant phenotype: PMID 22383970]
5. activity of Lipa [mutant phenotype: PMID 22383970]
   is causally upstream of or within mitotic cell cycle [mutant phenotype: PMID 22383970]

Gene products: Lipa

Model: Lipa mouse PMID:22383970